A human disease entry

Drugs
  Aprocitentan
  Spesolimab

The disease described above: Pustular psoriasis
KEGG disease H01663
Category: Immune system disease; Skin disease

Pustular psoriasis is a form of psoriasis characterized by multiple tender sterile pustules with an underlying, blotchy, erythematous base. It has been classified into localized and generalized forms. Generalized pustular psoriasis (GPP) is the development of extensive sterile pustules with widespread erythema. The von Zumbusch type often starts abruptly and can be associated with painful skin, fever, and chills. The disease course varies from a benign, chronic process to an acute life-threatening episode, and as such optimal treatment depends on severity. Diseases considered within the spectrum of GPP include: impetigo herpetiformis and childhood GPP. Acrodermatitis continua of Hallopeau and palmoplantar pustulosis are two distinct forms of localized pustular psoriasis. Treatment should be governed by the extent of involvement and severity of disease. Acitretin, cyclosporine, methotrexate, and infliximab are considered to be first-line therapies for those with GPP. Adalimumab, etanercept, and psoralen plus ultraviolet A are second-line modalities in this setting. Pustular psoriasis in children, in pregnant women, and in localized forms alter which agents are first-line modalities as concerns such as teratogenicity need to be factored into the decisionmaking for the individual patient.

Subgroups
  Generalized pustular psoriasis
  Acrodermatitis continua of Hallopeau
  Pustulosis palmoplantaris

Classification
  Human diseases in ICD-11 classification > 14 Diseases of the skin > Inflammatory dermatoses > Papulosquamous dermatoses > EA90  Psoriasis

Cross-references
  ICD-11: EA90.4
  MeSH: D011565

References
  Robinson A et al. Treatment of pustular psoriasis: from the Medical Board of the National Psoriasis Foundation. J Am Acad Dermatol 67:279-88 (2012) doi:10.1016/j.jaad.2011.01.032
  Raychaudhuri SK et al. Diagnosis and classification of psoriasis. Autoimmun Rev 13:490-5 (2014) doi:10.1016/j.autrev.2014.01.008
